SynGO synapse annotation of Tspan7
GO-CAM causal activity model. Organism: Rattus norvegicus.
Rationale: Figure 7, A and B: Fluorescence microscopy targeted towards intracellular and total GluA2 was used to calculate the GluA2 internalisation index. TSPAN7 Knockdown demonstrated an increase in the GluA2 internalisation index indicating its role as a regulator in GluA2 trafficking in the post-synapse. To ascertain that the effect was a true representation of endocytosis of GluA2 receptor, a similar experiment in the presence of dynamin inhibitor Dynasore was carried out. Dynasore abolished the differences in the internalization index between TSPAN7-knockdown and scrambled siRNA14 neurons. Figure 8 A: Rescue WT rescues the effect of TSPAN7 knockdown by reducing the internalization index close to control levels. Overexpression of TSPAN7 reduces the GluA2 internalization index compared to control.. Experimental description: Rat embryos (gestation age 18d) were used to culture hippocampal neurons for the experiments and were derived from Charles River, Italy.
Gene products: Tspan7

Annotated activities:
1. activity of Tspan7 [RNAi, cell-based assay, immunodetection assay, over expression analysis, wide-field fluorescence microscopy: PMID 22445342]
   part of: regulation of postsynaptic neurotransmitter receptor internalization (occurs in hippocampal formation) [PMID 22445342]